linoleate 9S-lipoxygenase (EC 1.13.11.58): catalytic mechanism

Lipoxygenase catalysis is an important aspect of polyunsaturated fatty acid metabolism. The enzyme catalyses the regio- and stereoselective incorporation of molecular oxygen into the methylene interrupted diene system of the substrate to produce a conjugated hydroperoxide product. The peroxidases are intermediates in biosynthetic pathways leading to physiologically potent metabolites in both plants (jasmonates) and animals (leukotrienes and lipoxins). Lipoxygenases contain a distinctive non-heme iron cofactor. Structure is Lipoxygenase 3 from soybean.
Reference protein: Seed linoleate 9S-lipoxygenase-3, LOX1.3 (P09186) of Glycine max (Soybean) (Glycine hispida)
Reaction: linoleate (CHEBI:30245) + dioxygen (CHEBI:15379) => 9(S)-HPODE(1-) (CHEBI:60955)

Catalytic residues:
- His518 (His518 in PDB 1lnh chain A, CATH 1.20.245.10): 
- His523 (His523 in PDB 1lnh chain A, CATH 1.20.245.10): 
- His709 (His709 in PDB 1lnh chain A, CATH 1.20.245.10): 
- Ile857 (Ile857 in PDB 1lnh chain A, CATH 1.20.245.10): 
- Asn713 (Asn713 in PDB 1lnh chain A, CATH 1.20.245.10): electrostatic stabiliser

Mechanism proposal 1 (rating 3 of 3): The current working hypothesis concerning the mechanism of the catalysed reaction, the iron(III) form combines with substrate to produce a free radical intermediate by a hydrogen tunnelling process. The free radical then combines with molecular oxygen to form a peroxy radical. The iron(II) species obtained in the hydrogen abstraction step transfers an electron to the peroxy radical intermediate, along with proton transfer, to complete the catalysed reaction and regenerate the iron(III) form.
Step 1. 
References: Iron Extraction from Soybean Lipoxygenase 3 and Reconstitution of Catalytic Activity from the Apoenzyme (PMID:11396936); Position 713 Is Critical for Catalysis but Not Iron Binding in Soybean Lipoxygenase 3 (PMID:7999759)
